BioModels MODEL1204280007: Sarma2012 - Interaction topologies of MAPK cascade (M3_K1_PSEQ)

Publication: PMID 22748295

Sarma2012 - Interaction topologies of MAPK cascade (M3_K1_PSEQ)
The paper presents the various interaction topologies between the kinases and phosphatases of MAPK cascade. They are represented as M1, M2, M3 and M4. The kinases of the cascades are MKKK, MKK and MK, and Phos1, Phos2 and Phos3 are phosphatases of the system. All three kinases in a M1 type network have specific phosphatases Phos1, Phos2 and Phos3 for the dephosphorylation process. In a M2 type system, kinases MKKK and MKK are dephosphorylated by Phos1 and MK is dephosphorylated by Phos2. The architecture of system like M3 is such that MKKK gets dephosphorylated by Phos1, whereas Phos2 dephosphorylates both MKK and MK. Finally, the MAPK cascade exhibiting more complex design of interaction such as M4 is such that MKKK and MKK are dephosphorylated by Phos1 whereas MKK and MK are dephosphorylated by Phos2. In addition, as it is plausible that the kinases can sequester their respective phosphatases by binding to them, this is considered in the design of the systems (PSEQ-sequestrated system; USEQ-Unsequestrated system). The robustness of different interaction designs of the systems is checked, considering both MichaelisMenten type kinetics (K1) and elementary mass action kinetics (K2). In the living systems, the MAPK cascade transmit both short and long duration signals where short duration signals trigger proliferation and long duration signals trigger cell differentiation. These signal variants are considered to interpret the systems behaviour. It is also tested how the robustness and signal response behaviour of K2 models are affected when K2 assumes quasi steady state (QSS). The combinations of the above variants resulted in 40 models (MODEL1204280001-40). All these 40 models are available from BioModels Database .
Models that correspond to type M4 with mass-action kinetics K2, in four condition 1) USEQ [ MODEL1204280020 - M4_K2_USEQ], 2) PSEQ [ MODEL1204280024 - M4_K2_PSEQ], 3) QSS_USEQ [ MODEL1204280036 - M4_K2_QSS_USEQ] and 4) QSS_PSEQ [ MODEL1204280040 - M4_K2_QSS_PSEQ] are available from the curated branch. The remaining 36 models can be accessed from the non-curated branch.
This model [ MODEL1204280007 - M3_K1_PSEQ] correspond to type M3 with MichaelisMenton type kinetics K1, in PSEQ (sequestrated ) condition. This model can accessed from the non-curated branch of BioModels Database .
This model is described in the article:
Different designs of kinase-phosphatase interactions and phosphatase sequestration shapes the robustness and signal flow in the MAPK cascade.
Sarma U, Ghosh I.
BMC Syst Biol. 2012 Jul 2;6(1):82.
Abstract:
ABSTRACT:
BACKGROUND: The three layer mitogen activated protein kinase (MAPK) signaling cascade exhibits different designs of interactions between its kinases and phosphatases. While the sequential interactions between the three kinases of the cascade are tightly preserved, the phosphatases of the cascade, such as MKP3 and PP2A, exhibit relatively diverse interactions with their substrate kinases. Additionally, the kinases of the MAPK cascade can also sequester their phosphatases. Thus, each topologically distinct interaction design of kinases and phosphatases could exhibit unique signal processing characteristics, and the presence of phosphatase sequestration may lead to further fine tuning of the propagated signal. RESULTS:
We have built four models of the MAPK cascade, each model with identical kinase-kinase interactions but unique kinases-phosphatases interactions. Our simulations unravelled that MAPK cascade's robustness to external perturbations is a function of nature of interaction between its kinases and phosphatases. The cascade's output robustness was enhanced when phosphatases were sequestrated by their target kinases. We uncovered a novel implicit/hidden negative feedback loop from the phosphatase MKP3 to its upstream kinase Raf-1, in a cascade resembling the B cell MAPK cascade. Notably, strength of the feedback loop was reciprocal to the strength of phosphatases' sequestration and stronger sequestration abolished the feedback loop completely. An experimental method to verify the presence of the feedback loop is also proposed. We further showed, when the models were activated by transient signal, memory (total time taken by the cascade output to reach its unstimulated level after removal of signal) of a cascade was determined by the specific designs of interaction among its kinases and phosphatases. CONCLUSIONS:
Differences in interaction designs among the kinases and phosphatases can differentially shape the robustness and signal response behaviour of the MAPK cascade and phosphatase sequestration dramatically enhances the robustness to perturbations in each of the cascade. An implicit negative feedback loop was uncovered from our analysis and we found that strength of the negative feedback loop is reciprocally related to the strength of phosphatase sequestration. Duration of output phosphorylation in response to a transient signal was also found to be determined by the individual cascade's kinase-phosphatase interaction design.

Compartments: compartment (size 1)

Species
- MKKK: symbol species_1; initial 300
- MKKK_P: symbol species_2; initial 0
- MKK: symbol species_3; initial 1200
- MKK_P: symbol species_4; initial 0
- MKK_PP: symbol species_5; initial 0
- MK: symbol species_6; initial 1200
- MK_P: symbol species_7; initial 0
- MK_PP: symbol species_8; initial 0
- P1: symbol species_9; initial 100
- P2: symbol species_10; initial 200
- Sig: symbol species_11; initial 10

Reactions
1. 1: MKKK => MKKK_P
   modifiers: Sig (raises the rate), MKKK
   rate = compartment_1 * function_1(species_1, parameter_1, species_11, k1)
   with k1 = 0.2
2. 2: MKKK_P => MKKK
   modifiers: P1 (raises the rate), MKKK, MKKK_P
   rate = compartment_1 * function_2(species_2, parameter_2, k2, species_9, species_1, parameter_11)
   with k2 = 0.01
3. 3: MKK => MKK_P
   modifiers: MKKK_P (raises the rate), MKK_P, MKK
   rate = compartment_1 * function_3(k3, species_2, species_3, parameter_3, species_4, parameter_4)
   with k3 = 0.1
4. 4: MKK_P => MKK_PP
   modifiers: MKKK_P (raises the rate), MKK (lowers the rate), MKK_P
   rate = compartment_1 * function_4(k4, species_2, species_4, parameter_4, species_3, parameter_3)
   with k4 = 0.1
5. 5: MKK_PP => MKK_P
   modifiers: MKK_P, MK_P (lowers the rate), MK_PP (lowers the rate), MKK (lowers the rate), MK (lowers the rate), P2 (raises the rate), MKK_PP
   rate = compartment_1 * function_5(k5, species_5, parameter_5, species_4, species_7, species_8, species_3, species_6, species_10, parameter_6, parameter_12, parameter_10, parameter_9)
   with k5 = 0.1
6. 6: MKK_P => MKK
   modifiers: MKK_PP (lowers the rate), MK_P (lowers the rate), MK_PP (lowers the rate), MKK, MK (lowers the rate), P2 (raises the rate), MKK_P
   rate = compartment_1 * function_6(k6, species_4, parameter_6, species_5, species_7, species_8, species_3, species_6, species_10, parameter_5, parameter_12, parameter_9, parameter_10)
   with k6 = 0.1
7. 7: MK => MK_P
   modifiers: MKK_PP (raises the rate), MK_P, MK
   rate = compartment_1 * function_7(k7, species_5, species_6, parameter_7, species_7, parameter_8)
   with k7 = 0.1
8. 8: MK_P => MK_PP
   modifiers: MKK_PP (raises the rate), MK (lowers the rate), MK_P
   rate = compartment_1 * function_8(k7, species_5, species_7, parameter_8, species_6, parameter_7)
   with k7 = 0.1
9. 9: MK_PP => MK_P
   modifiers: MKK_PP (lowers the rate), MKK_P (lowers the rate), MK_P, MKK (lowers the rate), MK (lowers the rate), P2 (raises the rate), MK_PP
   rate = compartment_1 * function_9(k9, species_8, parameter_9, species_5, species_4, species_7, species_3, species_6, species_10, parameter_5, parameter_6, parameter_12, parameter_10)
   with k9 = 0.1
10. 10: MK_P => MK
   modifiers: MKK_PP (lowers the rate), MKK_P (lowers the rate), MK_PP (lowers the rate), MK, P2 (raises the rate), MK_P
   rate = compartment_1 * function_10(k10, species_7, parameter_10, species_5, species_4, species_8, species_6, species_10, species_10, parameter_5, parameter_6, parameter_12, parameter_9)
   with k10 = 0.1

Functions
- function_10(k10, MK_P, K10, MKK_PP, MKK_P, MK_PP, MKK, MK, P2, K5, K6, Kse2, K9) = k10 * P2 * MK_P / K10 / (1 + MKK_PP / K5 + MKK_P / K6 + MKK / Kse2 + MK / Kse2 + MK_P / K10 + MK_PP / K9)
- function_1(MKKK, K1, Sig, k1) = Sig * k1 * MKKK / (K1 + MKKK)
- function_2(MKKK_P, K2, k2, P1, MKKK, Kse1) = k2 * P1 * MKKK_P / K2 / (1 + MKKK_P / K2 + MKKK / Kse1)
- function_3(k3, MKKK_P, MKK, K3, MKK_P, K4) = k3 * MKKK_P * MKK / K3 / (1 + MKK / K3 + MKK_P / K4)
- function_4(k4, MKKK_P, MKK_P, K4, MKK, K3) = k4 * MKKK_P * MKK_P / K4 / (1 + MKK / K3 + MKK_P / K4)
- function_5(k5, MKK_PP, K5, MKK_P, MK_P, MK_PP, MKK, MK, P2, K6, Kse2, K10, K9) = k5 * P2 * MKK_PP / K5 / (1 + MKK_PP / K5 + MKK_P / K6 + MKK / Kse2 + MK / Kse2 + MK_P / K10 + MK_PP / K9)
- function_6(k6, MKK_P, K6, MKK_PP, MK_P, MK_PP, MKK, MK, P2, K5, Kse2, K9, K10) = k6 * P2 * MKK_P / K6 / (1 + MKK_PP / K5 + MKK_P / K6 + MKK / Kse2 + MK / Kse2 + MK_P / K9 + MK_PP / K10)
- function_7(k7, MKK_PP, MK, K7, MK_P, K8) = k7 * MKK_PP * MK / K7 / (1 + MK / K7 + MK_P / K8)
- function_8(k7, MKK_PP, MK_P, K8, MK, K7) = k7 * MKK_PP * MK_P / K8 / (1 + MK / K7 + MK_P / K8)
- function_9(k9, MK_PP, K9, MKK_PP, MKK_P, MK_P, MKK, MK, P2, K5, K6, Kse2, K10) = k9 * P2 * MK_PP / K9 / (1 + MKK_PP / K5 + MKK_P / K6 + MKK / Kse2 + MK / Kse2 + MK_P / K10 + MK_PP / K9)

Parameters
parameter_1 (K1) = 30; parameter_2 (K2) = 30; parameter_3 (K3) = 30; parameter_4 (K4) = 30; parameter_5 (K5) = 30; parameter_6 (K6) = 30; parameter_7 (K7) = 30; parameter_8 (K8) = 30; parameter_9 (K9) = 30; parameter_10 (K10) = 30; parameter_11 (Kse1) = 30; parameter_12 (Kse2) = 30